Aprataxin (gene APTX, UniProt Q7YRZ2, BMDBP01059)

Organism: Bos taurus
Type: enzyme
EC: 3.6.1.71, 3.6.1.72
General function: Nucleotide transport and metabolism
Specific function: DNA-binding protein involved in single-strand DNA break repair, double-strand DNA break repair and base excision repair. Resolves abortive DNA ligation intermediates formed either at base excision sites, or when DNA ligases attempt to repair non-ligatable breaks induced by reactive oxygen species. Catalyzes the release of adenylate groups covalently linked to 5'-phosphate termini, resulting in the production of 5'-phosphate termini that can be efficiently rejoined. Also able to hydrolyze adenosine 5'-monophosphoramidate (AMP-NH(2)) and diadenosine tetraphosphate (AppppA), but with lower catalytic activity (By similarity). Likewise, catalyzes the release of 3'-linked guanosine (DNAppG) and inosine (DNAppI) from DNA, but has higher specific activity with 5'-linked adenosine (AppDNA) (By similarity).

Associated metabolites
Zinc